EC 2.7.1.48: uridine kinase (BRENDA) (part 2 of 3)

Vidair, C.; Rubin, H. Mg2+ as activator of uridine phosphorylation in coordination with other cellular responses to growth factors (2005), Proc. Natl. Acad. Sci. USA, 102, 662-666.
Organisms: Mus musculus
Natural substrates and products: ATP + cytidine -> ADP + CMP (rate limiting enzyme of the pyrimidine-nucleotide salvage pathway); ATP + uridine -> ADP + UMP (rate limiting enzyme of the pyrimidine-nucleotide salvage pathway)
Substrates and products: ATP + cytidine -> ADP + CMP; ATP + uridine -> ADP + UMP
Metals and ions: Mg2+ (in complex with ATP)
Inhibitors (-): ATP (inhibitory when not complexed with Mg2+); CTP (feedback inhibition, most effective in the absence of Mg2+); UTP (feedback inhibition, most effective in the absence of Mg2+)
Source tissue: BALB/3T3 cell

Suzuki, N.N.; Koizumi, K.; Fukushima, M.; Matsuda, A.; Inagaki, F. Structural basis for the specificity, catalysis, and regulation of human uridine-cytidine kinase (2004), Structure, 12, 751-764.
Organisms: Homo sapiens
Protein: UCK2 (Q9BZX2)
Natural substrates and products: ATP + cytidine -> ADP + CMP (rate limiting enzyme of the pyrimidine-nucleotide salvage pathway, essential for cell proliferation, UCK 2 involved in tumor formation); ATP + uridine -> ADP + UMP (rate limiting enzyme of the pyrimidine-nucleotide salvage pathway, essential for cell proliferation, UCK 2 involved in tumor formation)
Substrates and products: ATP + 5-fluorouridine -> ADP + 5-fluorouridine 5'-monophosphate; ATP + cyclopentenyl-cytosine -> ADP + cyclopentenylcytosine 5'-monophosphate; ATP + cytidine -> ADP + CMP; ATP + uridine -> ADP + UMP
Metals and ions: Mg2+ (bound to enzyme)
Inhibitors (-): CTP (feedback inhibition); UTP (feedback inhibition)
Subunits: tetramer (asymmetric, crystal structure analysis)
Molecular weight: 100000 Da (analytical ultracentrifugation); 120000 Da (gel filtration)
Crystal structure: truncated form of UCK2 (1-250) in complex with substrates or feedback inhibitors UTP and CTP
Application: medicine (target for antitumor and antiviral drug design)
Names used: two different enzymes termed UCK1 and UCK2 with 69% sequence identity, expression of UCK 2 but not UCK1 was shown to be enhanced in cancer cells; uridine-cytidine kinase 2

Glavas-Obrovac, L.; Karner, I.; Stefanic, M.; Kasnar-Samprec, J.; Zinic, B. Metabolic effects of novel N-1-sulfonylpyrimidine derivatives on human colon carcinoma cells (2005), Farmaco, 60, 479-483.
Organisms: Homo sapiens
Substrates and products: ATP + uridine -> ADP + UMP
Cofactors: ATP
Activators (+): 5-bromo-1-(methanesulfonyl) uracil (significantly increased activity at 0.001 mM)
Inhibitors (-): 1-(p-toluenesulfonyl) cytosine (44% inhibition at 0.001 mM)
Source tissue: Caco-2 cell; colon carcinoma cell

Balestri, F.; Barsotti, C.; Lutzemberger, L.; Camici, M.; Ipata, P.L. Key role of uridine kinase and uridine phosphorylase in the homeostatic regulation of purine and pyrimidine salvage in brain (2007), Neurochem. Int., 51, 517-523.
Organisms: Rattus norvegicus
Natural substrates and products: uridine kinase and uridine phosphorylase are involved in the homeostatic regulation of purine and pyrimidine metabolism in brain. At relatively low UTP and CTP level, uptaken uridine is mainly anabolized to uridine nucleotides. At relatively high UTP and CTP levels, the inhibition of uridine kinase channels uridine towards phosphorolysis, resulting in 5-phosphoribosyl-1-bisphosphate used for purine salvage synthesis
Substrates and products: ATP + uridine -> ADP + UMP
Cofactors: ATP
Source tissue: brain

Niemeyer, T.; Dietz, C.; Fairbanks, L.; Schroeder-Printzen, I.; Henkel, R.; Loeeffler, M. Evaluation of uridine metabolism in human and animal spermatozoa (2006), Nucleosides Nucleotides Nucleic Acids, 25, 1215-1219.
Organisms: Homo sapiens
Substrates and products: ATP + uridine -> ADP + UMP
Cofactors: ATP
Source tissue: spermatozoon

Islam, M.R.; Kim, H.; Kang, S.W.; Kim, J.S.; Jeong, Y.M.; Hwang, H.J.; Lee, S.Y.; Woo, J.C.; Kim, S.G. Functional characterization of a gene encoding a dual domain for uridine kinase and uracil phosphoribosyltransferase in Arabidopsis thaliana (2007), Plant Mol. Biol., 63, 465-477.
Organisms: Arabidopsis thaliana
Protein: UKL1 (Q9FKS0) (UKL1 (Q9FKS0): bifunctional uridine kinase/uracil phosphoribosyltransferase UK/UPRT1; UKL1 (Q9FKS0): uridine kinase-like protein; ecotype Col-0)
Substrates and products: ATP + 5-fluorouridine -> ADP + 5-fluoro-uridine monophosphate; ATP + uridine -> ADP + UMP
Cofactors: ATP
Source tissue: flower; leaf; root; stem
Variants: contrary to wild-type, enzyme T-DNA insertion mutant plants are not affected in growth when treated with 5-fluorouracil or 5-fluorouridine. Expression of UK/UPRT1 in upp and uppudk mutants of Escherichia coli supplied with 5-fluorouracil and 5-fluorouridine leads to growth inhibition. Identical results are obtained with 5-fluorouridine and 5-fluorouracil treatments when the uridine kinase and uracil phosphoribosyltransferase domains are separated by the introduction of translation initiation and stop codons prior to complementation into the upp-udk and upp mutants
Subunits: x * 53000, calculated; N-terminal region of UK/UPRT1 contains an uridine kinase domain, and the C-terminal region consists of an uracil phosphoribosyltransferase domain
Molecular weight: 53000 Da (SDS-PAGE)
Cloning: expressed in Escherichia coli strain JM109
Names used: UK/UPRT1 (double catalytic enzyme for uridine kinase (N-terminal domain) and uracil phosphoribosyltransferase (C-terminal domain))

Jukic, L.V.; Duvnjak, M.; Wu, C.H.; Wu, G.Y. Human uridine-cytidine kinase phosphorylation of ribavirin: a convenient method for activation of ribavirin for conjugation to proteins (2008), J. Biomed. Sci., 15, 205-213.
Organisms: Homo sapiens
Protein: isoform Uvk1
Substrates and products: ATP + cytidine -> ADP + CMP (89% of substrate phosphorylated, within 2 h incubation); ATP + ribavirin -> ADP + ribavirin monophosphate (13% of substrate phosphorylated, within 2 h incubation); ATP + uridine -> ADP + UMP (56% of substrate phosphorylated, within 2 h incubation)
Application: medicine (liver-specific targeting of ribavirin by conjugation with asialoglycoprotein to enhance its antiviral activity. Conjugation reaction starts with ribavirin phosphorylation by uridine kinase followed by direct conjugation to asioloosomucoid)

Qimron, U.; Kulczyk, A.W.; Hamdan, S.M.; Tabor, S.; Richardson, C.C. Inadequate inhibition of host RNA polymerase restricts T7 bacteriophage growth on hosts overexpressing udk (2008), Mol. Microbiol., 67, 448-457.
Organisms: Escherichia coli
Variants: overexpression of gene udk encoding uridine/cytidine kinase interferes with T7 bacteriophage growth. This inhibition can be overcome by inhibition of host RNA polymerase by overexpression of gene 2 or by treatment with rifampicin
Application: biotechnology (overexpression of gene udk encoding uridine/cytidine kinase interferes with T7 bacteriophage growth. This inhibition can be overcome by inhibition of host RNA polymerase by overexpression of gene 2 or by treatment with rifampicin. General model for the requirement of host RNA polymerase inhibition)
Names used: Udk

Smith, A.J.; Li, Y.; Houk, K.N. Quantum mechanics/molecular mechanics investigation of the mechanism of phosphate transfer in human uridine-cytidine kinase 2 (2009), Org. Biomol. Chem., 7, 2716-2724.
Organisms: Homo sapiens
Protein: UCK2 (Q9BZX2)
Substrates and products: cytidine + ATP -> CMP + ADP; uridine + ATP -> UMP + ADP
Metals and ions: Mg2+ (MgATP2-)
KM: 0.086 mM for cytidine
kcat: 3.2 s-1 for cytidine
kcat/KM: 37 mM-1 s-1 for cytidine
Source tissue: placenta
Names used: uridine-cytidine kinase 2

Lossani, A.; Torti, A.; Gatti, S.; Bruno, A.; Maserati, R.; Wright, G.E.; Focher, F. Thymidine kinase and uridine-cytidine kinase from Entamoeba histolytica: cloning, characterization, and search for specific inhibitors (2009), Parasitology, 136, 595-602.
Organisms: Entamoeba histolytica
Protein: EHI_193300 (C4M4T4)
Substrates and products: cytidine + ATP -> CMP + ADP; uridine + ATP -> UMP + ADP (with GTP: 25% activity, with UTP or CTP: 0% activity)
Metals and ions: Mg2+
Inhibitors (-): 5-propyl-2'-deoxyuridine; 6-(4-hexyloxyanilino)uracil; cytidine (competitive inhibitor of phosphorylation of uridine); KCl
IC50: 0.054 mM for 6-(4-hexyloxyanilino)uracil; 0.09 mM for 5-propyl-2'-deoxyuridine; 250 mM for KCl
KM: 0.22 mM for cytidine; 0.74 mM for uridine
Specific activity: 0.17 µmol/min/mg
Subunits: x * 40000 Da, SDS-PAGE
Molecular weight: 40000 Da (x * 40000 Da, SDS-PAGE)
pH optimum: 7.6
Cloning: His-tag, expressed in Escherichia coli
Purification: immobilized metal ion adsorption chromatography (Ni2+)
Names used: uridine-cytidine kinase

Tomoike, F.; Nakagawa, N.; Kuramitsu, S.; Masui, R. A single amino acid limits the substrate specificity of Thermus thermophilus uridine-cytidine kinase to cytidine (2011), Biochemistry, 50, 4597-4607.
Organisms: Thermus thermophilus, Thermus thermophilus HB8 / ATCC 27634 / DSM 579
Protein: udk (Q5SKR5) [Thermus thermophilus, Thermus thermophilus HB8 / ATCC 27634 / DSM 579]
Natural substrates and products: ATP + cytidine -> ADP + CMP [Thermus thermophilus, Thermus thermophilus HB8 / ATCC 27634 / DSM 579]; ATP + uridine -> ADP + UMP [Thermus thermophilus, Thermus thermophilus HB8 / ATCC 27634 / DSM 579]; ATP + uridine -> ADP + UMP (substrate of mutant ttCKs Y93H and Y93Q, not of wild-type ttCK Y93) [Thermus thermophilus, Thermus thermophilus HB8 / ATCC 27634 / DSM 579]
Cofactors: ATP [Thermus thermophilus]
Metals and ions: Ca2+ (can substitute for Mg2+) [Thermus thermophilus]; Mg2+ (required) [Thermus thermophilus]; Zn2+ (can substitute for Mg2+) [Thermus thermophilus]
Inhibitors (-): CTP (inhibition of wild-type ttCK and mutant Y93H ttCK) [Thermus thermophilus]; UTP (inhibition of wild-type ttCK Y93, no inhibition of mutant ttCK H93) [Thermus thermophilus]
Ki: 0.006 mM for CTP (wild-type ttCK (Y93), pH 8.0, 25°C) [Thermus thermophilus]; 0.0073 mM for CTP (mutant ttCK (Y93H), pH 8.0, 25°C) [Thermus thermophilus]; 0.0073 mM for UTP (mutant ttCK (Y93H), pH 8.0, 25°C) [Thermus thermophilus]
KM: Michaelis-Menten kineics [Thermus thermophilus]; 0.072 mM for cytidine (wild-type ttCK Y93, pH 8.0, 25°C) [Thermus thermophilus]; 0.1 mM for cytidine (mutant ttCK Y93F, pH 8.0, 25°C) [Thermus thermophilus]; 0.2 mM for cytidine (mutant ttCK Y59F, pH 8.0, 25°C) [Thermus thermophilus]; 0.22 mM for cytidine (mutant ttCK Y93H, pH 8.0, 25°C) [Thermus thermophilus]; 0.23 mM for cytidine (mutant ttCK Y93Q, pH 8.0, 25°C) [Thermus thermophilus]; 0.36 mM for uridine (mutant ttCK Y93H, pH 8.0, 25°C) [Thermus thermophilus]; 0.42 mM for cytidine (mutant ttCK Y93L, pH 8.0, 25°C) [Thermus thermophilus]; 1.6 mM for uridine (mutant ttCK Y93Q, pH 8.0, 25°C) [Thermus thermophilus]
kcat: 0.00118 s-1 for uridine (mutant ttCK Y93Q, pH 8.0, 25°C) [Thermus thermophilus]; 0.0028 s-1 for cytidine (mutant ttCK Y93Q, pH 8.0, 25°C) [Thermus thermophilus]; 0.0041 s-1 for cytidine (wild-type ttCK Y93, pH 8.0, 25°C) [Thermus thermophilus]; 0.0059 s-1 for cytidine (mutant ttCK Y93F, pH 8.0, 25°C) [Thermus thermophilus]; 0.0064 s-1 for cytidine (mutant ttCK Y59F, pH 8.0, 25°C) [Thermus thermophilus]; 0.0084 s-1 for cytidine (mutant ttCK Y93H, pH 8.0, 25°C) [Thermus thermophilus]; 0.0092 s-1 for uridine (mutant ttCK Y93H, pH 8.0, 25°C) [Thermus thermophilus]; 0.01 s-1 for cytidine (mutant ttCK Y93L, pH 8.0, 25°C) [Thermus thermophilus]
kcat/KM: 0.72 mM-1 s-1 for uridine (mutant ttCK Y93Q, pH 8.0, 25°C) [Thermus thermophilus]; 12 mM-1 s-1 for cytidine (mutant ttCK Y93Q, pH 8.0, 25°C) [Thermus thermophilus]; 24 mM-1 s-1 for cytidine (mutant ttCK Y93L, pH 8.0, 25°C) [Thermus thermophilus]; 26 mM-1 s-1 for uridine (mutant ttCK Y93H, pH 8.0, 25°C) [Thermus thermophilus]; 32 mM-1 s-1 for cytidine (mutant ttCK Y59F, pH 8.0, 25°C) [Thermus thermophilus]; 38 mM-1 s-1 for cytidine (mutant ttCK Y93H, pH 8.0, 25°C) [Thermus thermophilus]; 57 mM-1 s-1 for cytidine (mutant ttCK Y93F, pH 8.0, 25°C) [Thermus thermophilus]; 57 mM-1 s-1 for cytidine (wild-type ttCK Y93, pH 8.0, 25°C) [Thermus thermophilus]
Function: metabolism (uridine-cytidine kinase is the rate-limiting enzyme in the pyrimidine-nucleotide salvage pathway, overview) [Thermus thermophilus]; mechanism underlying nucleoside specificity, overview [Thermus thermophilus]; mechanism underlying nucleoside specificity, overview. The histidine residue located near the functional group at position 4 of cytidine or uridine in most UCKs is substituted with tyrosine, Tyr93, in ttCK, due to the naturally occuring polymorphism Y93, the UCK homologue ttCK of Thermus thermophilus HB8 has, unlike other UCKs, a substrate specificity towards only cytidine and shows no inhibition by UTP, uridine does not bind to ttCK as substrate. Replacement of Tyr93 by histidine or glutamine endows ttCK with phosphorylation activity toward uridine [Thermus thermophilus]
Variants: the histidine residue located near the functional group at position 4 of cytidine or uridine in most UCKs is substituted with tyrosine, Tyr93, in ttCK, due to the naturally occuring polymorphism Y93, the UCK homologue ttCK of Thermus thermophilus HB8 has, unlike other UCKs, a substrate specificity towards only cytidine and shows no inhibition by UTP, uridine does not bind to ttCK as substrate. Replacement of Tyr93 by histidine or glutamine endows ttCK with phosphorylation activity toward uridine [Thermus thermophilus]
pH optimum: 8 (assay at) [Thermus thermophilus]
Temperature optimum: 25 °C (assay at) [Thermus thermophilus]
Thermal stability: 70 °C (enzyme H93Y variant ttCK, stable up to at pH 7.0) [Thermus thermophilus]
Crystal structure: purified recombinant enzyme H93Y variant ttCK free or incomplex with CMP, sitting-drop vapor diffusion method, mixing of 500 nl of 25 mg/ml protein, with 1 mM CMP, 1 mM ADP, and 1 mM MgCl2 in case of the enzyme complex, with 500 nl well solution containing 67% 40% v/v isopropanol, 15% w/v PEG 8000, and 0.1 M imidazole, pH 6.5, and 33% distilled water for the free enzyme, and containing 50% w/v PEG 200, and 0.1 M Tris-HCl, pH 8.0, for the enzyme complex, 20°C, X-ray diffraction structure determination and analysis at 2.25 A resolution, molecular replacement [Thermus thermophilus]
Cloning: enzyme H93Y variant ttCK, DNA and amino acid sequence determination and analysis, overexpression in Escherichia coli strain Rosetta(DE3) [Thermus thermophilus]
Purification: recombinant ttCK from Escherichia coli strain Rosetta(DE3) by heat treatment at 60°C for 20 min, hydrophobic interaction chromatography, and gel filtration [Thermus thermophilus]
Names used: ttCK [Thermus thermophilus]; UCK [Thermus thermophilus]; uridine-cytidine kinase [Thermus thermophilus]

van Kuilenburg, A.B.; Meinsma, R. The pivotal role of uridine-cytidine kinases in pyrimidine metabolism and activation of cytotoxic nucleoside analogues in neuroblastoma (2016), Biochim. Biophys. Acta, 1862, 1504-1512.
Organisms: Homo sapiens
Protein: UCK2 (Q9BZX2), UCK1 (Q9HA47)
Natural substrates and products: ATP + uridine -> ADP + UMP
Localisation: cytosol; nucleus
Source tissue: IMR-32 cell; neuroblastoma cell; SHEP-21N cell; SJNB-10 cell; SJNB-8 cell; SKNAS cell; SKNBE cell; SKNFI cell; SKNSH cell; SY5Y cell
Cloning: expressed in Escherichia coli BL21(DE3) cells
Purification: Ni-NTA agarose column chromatography and Sephadex G25 gel filtration
Names used: UCK1 (isoform); UCK2 (isoform); uridine-cytidine kinase

Qian, Y.; Ding, Q.; Li, Y.; Zou, Z.; Yan, B.; Ou, L. Phosphorylation of uridine and cytidine by uridine-cytidine kinase (2014), J. Biotechnol., 188, 81-87.
Organisms: Escherichia coli, Lactobacillus delbrueckii subsp. bulgaricus, Lactobacillus delbrueckii subsp. bulgaricus ATCC 11842
Protein: gene uck [Escherichia coli]; genes uck1 and uck2 [Lactobacillus delbrueckii subsp. bulgaricus, Lactobacillus delbrueckii subsp. bulgaricus ATCC 11842]
Natural substrates and products: ATP + CMP -> ADP + CDP [Escherichia coli, Lactobacillus delbrueckii subsp. bulgaricus, Lactobacillus delbrueckii subsp. bulgaricus ATCC 11842]; ATP + UMP -> ADP + UDP [Escherichia coli, Lactobacillus delbrueckii subsp. bulgaricus, Lactobacillus delbrueckii subsp. bulgaricus ATCC 11842]
Substrates and products: ATP + CMP -> ADP + CDP (low activity with ATP as phosphate donor) [Escherichia coli, Lactobacillus delbrueckii subsp. bulgaricus, Lactobacillus delbrueckii subsp. bulgaricus ATCC 11842]; ATP + UMP -> ADP + UDP (low activity with ATP as phosphate donor) [Escherichia coli, Lactobacillus delbrueckii subsp. bulgaricus, Lactobacillus delbrueckii subsp. bulgaricus ATCC 11842]; CTP + CMP -> CDP + CDP (low activity with CTP as phosphate donor) [Escherichia coli, Lactobacillus delbrueckii subsp. bulgaricus]; CTP + UMP -> CDP + UDP (low activity with CTP as phosphate donor) [Escherichia coli, Lactobacillus delbrueckii subsp. bulgaricus]; GTP + CMP -> GDP + CDP (GTP is the best phosphate donor) [Escherichia coli, Lactobacillus delbrueckii subsp. bulgaricus]; GTP + cytidine -> GDP + CMP [Escherichia coli, Lactobacillus delbrueckii subsp. bulgaricus]; GTP + UMP -> CDP + UDP (GTP is the best phosphate donor) [Escherichia coli, Lactobacillus delbrueckii subsp. bulgaricus]; GTP + uridine -> GDP + UMP (GTP is the best phosphate donor) [Escherichia coli, Lactobacillus delbrueckii subsp. bulgaricus]; it is ineffective to use ATP, UTP or CTP as the phosphate donor [Escherichia coli, Lactobacillus delbrueckii subsp. bulgaricus, Lactobacillus delbrueckii subsp. bulgaricus ATCC 11842]; UTP + CMP -> UDP + CDP (low activity with UTP as phosphate donor) [Escherichia coli, Lactobacillus delbrueckii subsp. bulgaricus]; UTP + UMP -> UDP + UDP (low activity with UTP as phosphate donor) [Escherichia coli, Lactobacillus delbrueckii subsp. bulgaricus]
Cofactors: ATP (physiological phosphate donor) [Escherichia coli, Lactobacillus delbrueckii subsp. bulgaricus]; CTP (low activity) [Escherichia coli, Lactobacillus delbrueckii subsp. bulgaricus]; GTP (best in vitro phosphate donor) [Escherichia coli, Lactobacillus delbrueckii subsp. bulgaricus]; UTP (low activity) [Escherichia coli, Lactobacillus delbrueckii subsp. bulgaricus]
Metals and ions: Mg2+ (required) [Escherichia coli, Lactobacillus delbrueckii subsp. bulgaricus]
Subunits: x * 24000, SDS-PAGE [Escherichia coli, Lactobacillus delbrueckii subsp. bulgaricus]; x * 23500, recombinant enzyme, SDS-PAGE [Escherichia coli]; x * 24000, recombinant enzyme Uck1, SDS-PAGE, x * 23000, recombinant enzyme Uck2, SDS-PAGE [Lactobacillus delbrueckii subsp. bulgaricus]
Molecular weight: 23000 Da [Lactobacillus delbrueckii subsp. bulgaricus]; 23500 Da [Escherichia coli]; 24000 Da [Lactobacillus delbrueckii subsp. bulgaricus]; 24000 Da (x * 24000, SDS-PAGE) [Escherichia coli, Lactobacillus delbrueckii subsp. bulgaricus]
pH optimum: 7-8 (for phosphorylation of uridine) [Escherichia coli, Lactobacillus delbrueckii subsp. bulgaricus]; 7-8 (phosphorylation of uridine) [Escherichia coli, Lactobacillus delbrueckii subsp. bulgaricus]; 7.5-8 (for phosphorylation of cytidine) [Escherichia coli, Lactobacillus delbrueckii subsp. bulgaricus]; 7.5-8 (phosphorylation of cytidine) [Escherichia coli, Lactobacillus delbrueckii subsp. bulgaricus]
Temperature optimum: 37 °C [Escherichia coli, Lactobacillus delbrueckii subsp. bulgaricus]; 37 °C (assay at) [Escherichia coli, Lactobacillus delbrueckii subsp. bulgaricus]
Cloning: expressed in Escherichia coli BL21(DE3) cells [Escherichia coli, Lactobacillus delbrueckii subsp. bulgaricus]; gene uck, recombinant expression in Escherichia coli strain BL21(DE3), subcloning in Escherichia coli strain DH5alpha [Escherichia coli]; genes uck1 and uck2, recombinant expression in Escherichia coli strain BL21(DE3), subcloning in Escherichia coli strain DH5alpha [Lactobacillus delbrueckii subsp. bulgaricus]
Names used: UCK [Escherichia coli, Lactobacillus delbrueckii subsp. bulgaricus]; uridine-cytidine kinase [Escherichia coli, Lactobacillus delbrueckii subsp. bulgaricus]

Malami, I.; Abdul, A.B.; Abdullah, R.; Bt Kassim, N.K.; Waziri, P.; Christopher Etti, I. In silico discovery of potential uridine-cytidine kinase 2 inhibitors from the rhizome of Alpinia mutica (2016), Molecules, 21, 417.
Organisms: Homo sapiens
Protein: UCK2 (Q9BZX2)
Natural substrates and products: ATP + uridine -> ADP + UMP
Substrates and products: ATP + 5-fluorouridine -> ADP + 5-fluoro-UMP
Inhibitors (-): 5-fluorouracil; alpinetin; CTP; flavokawain B
IC50: 0.00000003463 mM for CTP (at 37°C, pH not specified in the publication); 0.0003214 mM for alpinetin (at 37°C, pH not specified in the publication); 0.0006181 mM for flavokawain B (at 37°C, pH not specified in the publication)
Source tissue: HT-29 cell
Names used: UCK2; uridine-cytidine kinase 2

Tomoike, F.; Nakagawa, N.; Kuramitsu, S.; Masui, R. Structural and biochemical studies on the reaction mechanism of uridine-cytidine kinase (2015), Protein J., 34, 411-420.
Organisms: Thermus thermophilus, Thermus thermophilus HB8 / ATCC 27634 / DSM 579
Protein: udk (Q5SKR5) [Thermus thermophilus, Thermus thermophilus HB8 / ATCC 27634 / DSM 579]
Natural substrates and products: ATP + uridine -> ADP + UMP [Thermus thermophilus, Thermus thermophilus HB8 / ATCC 27634 / DSM 579]
Crystal structure: in complex with cytidine and beta,gamma-methyleneadenosine 5'-triphosphate, sitting drop vapor diffusion method, using 0.1 M NaCl, 0.1 M bicine, pH 9.0, and 20% (w/v) polyethylene glycol monomethyl ether 550 [Thermus thermophilus]
Purification: ammonium sulfate precipitation, Toyopearl Phenyl-650 M column chromatography, Toyopearl SP-650 column chromatography and Superdex 200 gel filtration [Thermus thermophilus]
Names used: UCK [Thermus thermophilus]; uridine-cytidine kinase [Thermus thermophilus]

Sato, A.; Takano, T.; Hiramoto, A.; Naito, T.; Matsuda, A.; Fukushima, M.; Wataya, Y.; Kim, H.S. Role of the uridine/cytidine kinase 2 mutation in cellular sensitiveness toward 3-ethynylcytidine treatment of human cancer cells (2017), Anticancer Drugs, 28, 781-786 .
Organisms: Homo sapiens
Protein: UCK2 (Q9BZX2)
Natural substrates and products: ATP + 3'-C-ethynylcytidine => ADP + 3'-C-ethynylcytidine 5'-phosphate (i.e. 1-(3-C-ethynyl-beta-D-ribopentofuranosyl)cytosine); ATP + 3'-C-ethynylcytidine 5'-diphosphate -> ADP + 3'-C-ethynylcytidine 5'-triphosphate; ATP + 3'-C-ethynylcytidine 5'-phosphate -> ADP + 3'-C-ethynylcytidine 5'-diphosphate; ATP + 3'-C-ethynyluridine -> ADP + 3'-C-ethynyluridine 5'-phosphate (i.e. 1-(3-C-ethynyl-beta-D-ribopentofuranosyl)uridine); ATP + 3'-C-ethynyluridine 5'-diphosphate -> ADP + 3'-C-ethynyluridine 5'-triphosphate; ATP + 3'-C-ethynyluridine 5'-phosphate -> ADP + 3'-C-ethynyluridine 5'-diphosphate; ATP + cytidine -> ADP + CMP; ATP + uridine -> ADP + UMP
Substrates and products: ATP + 1-(3-C-ethynyl-beta-D-ribopentofuranosyl)cytosine -> ADP + 3'-ethynylcytidine 5'-monophosphate; ATP + 3'-ethynylcytidine 5'-diphosphate -> ADP + 3'-ethynylcytidine 5'-triphosphate; ATP + 3'-ethynylcytidine 5'-monophosphate -> ADP + 3'-ethynylcytidine 5'-diphosphate
Metals and ions: Mg2+ (required)
Function: drug target (1-(3-C-ethynyl-beta-D-ribopentofuranosyl)cytosine (ECyd) is a potent inhibitor of RNA polymerase I and shows anticancer activity to various human solid tumors. ECyd is phosphorylated to 3'-ethynylcytidine 5'-monophosphate by uridine/cytidine kinase 2 (UCK2) and subsequently further to diphosphate and triphosphate (3'-ethyntlcytidine 5'-diphosphate, 3'-ethyntlcytidine 5'-triphosphate). 3'-Ethyntlcytidine 5'-triphosphate is an active metabolite that can inhibit RNA polymerase I competitively. IVS5 + 5 G > A mutation would affect the expression level of the UCK2 transcript and result in decreased sensitivity to ECyd. The UCK2 is a key drug-response predictive marker for innate or acquired resistance to uridine/cytidine-type nucleoside analogs); malfunction (role of a uridine/cytidine kinase 2 mutation in cellular sensitiveness toward 3'-ethynylcytidine (ECyd) treatment of human cancer cells. The splice-site mutation of the UCK2 gene resulting in the IVS5+5 G>A variant affects the expression level of the UCK2 transcript, causing decreased sensitivity to ECyd. The IVS5+5 G>A variant generates an aberrant mRNA transcript, namely, truncated mRNA is produced and normal mRNA levels are markedly decreased in the ECyd-resistant cancer cell line HT1080. Relationship of UCK2 mutations and drug sensitivity with ECyd in several cancer cell lines, overview. Detection of the aberrant mRNA transcript in the ECyd/EUrd-resistant cancer cells with the IVS5 +5 A/A genotype); physiological function (a nucleosidic medicine, 1-(3-C-ethynyl-beta-D-ribopentofuranosyl) cytosine [3'-ethynylcytidine (ECyd)], is a potent inhibitor of RNA polymerase I and shows anticancer activity to various human solid tumors in vitro and in vivo. ECyd is phosphorylated to 3'-ethynylcytidine 5'-monophosphate by uridine/cytidine kinase 2 (UCK2) and subsequently further to diphosphate and triphosphate (3'-ethynylcytidine 5'-diphosphate, 3'-ethynylcytidine 5'-triphosphate). 3'-ethynylcytidine 5'-triphosphate is an active metabolite that can inhibit RNA polymerase I competitively, causing cancer cell death)
Source tissue: carcinoma cell; HT-1080 cell
Variants: several functional point mutations, including the splice-site mutation of the UCK2 gene IVS5+5 G>A, are identified in the UCK2 enzyme protein. The IVS5+5 G>A variant generates an aberrant mRNA transcript, namely, truncated mRNA is produced and normal mRNA levels are markedly decreased in the ECyd-resistant cancer cell line HT1080. Effect of the IVS5+5G>A variation on pre-mRNA splicing. The IVS5+ 5 A/A genotype that is 98 bp shorter than a normal PCR product is detected. This variant-type UCK2 mRNA in HT1080/EUrd generates an aberrant stop codon and it produces an UCK2 protein without the C-terminal region. The wild-type UCK2 protein consists of 261 amino acid residues. In contrast, although the variant-type UCK2 mRNA conserves 166 amino acids in part of the N-terminus of UCK2, codons 167-171 are substituted by other amino acids by the frameshift mutation and parts of the C-terminal, codons 172-261, are missing (truncated). This missing region has been considered the substrate recognition site (LID domain) as well as the tetramer stabilization site. In addition, the mRNA with premature translation termination codon and coding nonfunctional protein is known to be eliminated by nonsense-mediated mRNA decay. It is possible that deletion of this region causes loss of stabilization and specific substrate recognition in UCK2 functions; V84A (missense mutation)
Cloning: gene OCK2, quantitative real-time PCR analysis of UCK2 mRNA expression
Names used: UCK2; uridine-cytidine kinase 2; uridine/cytidine kinase 2

Tomoike, F.; Nakagawa, N.; Fukui, K.; Yano, T.; Kuramitsu, S.; Masui, R. Indispensable residue for uridine binding in the uridine-cytidine kinase family (2017), Biochem. Biophys. Rep., 11, 93-98 .
Organisms: Homo sapiens, Thermus thermophilus, Thermus thermophilus ATCC 27634, Thermus thermophilus DSM 579
Protein: UCK2 (Q9BZX2) [Homo sapiens]; udk (Q5SKR5) [Thermus thermophilus, Thermus thermophilus ATCC 27634, Thermus thermophilus DSM 579]
Natural substrates and products: ATP + cytidine -> ADP + CMP [Homo sapiens, Thermus thermophilus, Thermus thermophilus DSM 579, Thermus thermophilus ATCC 27634]; ATP + uridine -> ADP + UMP [Homo sapiens]
Substrates and products: ATP + uridine -> ADP + UMP (reaction of ttCK enzyme mutants Y93H and Y93Q only, no activity with the wild-type enzyme) [Thermus thermophilus, Thermus thermophilus DSM 579, Thermus thermophilus ATCC 27634]
Metals and ions: Mg2+ (required) [Homo sapiens, Thermus thermophilus]
KM: Michaelis-Menten kinetics in a coupled assay with lactate dehydrogenase and pyruvate kinase [Homo sapiens, Thermus thermophilus]; 0.042 mM for cytidine (pH 7.2, 25°C, recombinant wild-type enzyme UCK2) [Homo sapiens]; 0.058 mM for uridine (pH 7.2, 25°C, recombinant wild-type enzyme UCK2) [Homo sapiens]; 0.071 mM for cytidine (pH 7.2, 25°C, recombinant ttCK mutant Y93W) [Thermus thermophilus]; 0.072 mM for cytidine (pH 7.2, 25°C, recombinant wild-type enzyme ttCK) [Thermus thermophilus]; 0.1 mM for cytidine (pH 7.2, 25°C, recombinant ttCK mutant Y93F) [Thermus thermophilus]; 0.138 mM for cytidine (pH 7.2, 25°C, recombinant UCK2 mutant) [Homo sapiens]; 0.186 mM for cytidine (pH 7.2, 25°C, recombinant ttCK mutant Y93E) [Thermus thermophilus]; 0.215 mM for cytidine (pH 7.2, 25°C, recombinant ttCK mutant Y93C) [Thermus thermophilus]; 0.22 mM for cytidine (pH 7.2, 25°C, recombinant ttCK mutant Y93H) [Thermus thermophilus]; 0.225 mM for cytidine (pH 7.2, 25°C, recombinant ttCK mutant Y93S) [Thermus thermophilus]; 0.23 mM for cytidine (pH 7.2, 25°C, recombinant ttCK mutant Y93Q) [Thermus thermophilus]; 0.236 mM for cytidine (pH 7.2, 25°C, recombinant ttCK mutant Y93D) [Thermus thermophilus]; 0.36 mM for uridine (pH 7.2, 25°C, recombinant ttCK mutant Y93H) [Thermus thermophilus]; 0.383 mM for cytidine (pH 7.2, 25°C, recombinant ttCK mutant Y93A) [Thermus thermophilus]; 0.42 mM for cytidine (pH 7.2, 25°C, recombinant ttCK mutant Y93L) [Thermus thermophilus]; 0.47 mM for cytidine (pH 7.2, 25°C, recombinant ttCK mutant Y93N) [Thermus thermophilus]; 0.555 mM for cytidine (pH 7.2, 25°C, recombinant ttCK mutant Y93P) [Thermus thermophilus]; 0.574 mM for cytidine (pH 7.2, 25°C, recombinant ttCK mutant Y93V) [Thermus thermophilus]; 0.587 mM for cytidine (pH 7.2, 25°C, recombinant ttCK mutant Y93T) [Thermus thermophilus]; 0.62 mM for cytidine (pH 7.2, 25°C, recombinant ttCK mutant Y93G) [Thermus thermophilus]; 0.95 mM for cytidine (pH 7.2, 25°C, recombinant ttCK mutant Y93M) [Thermus thermophilus]; 0.965 mM for cytidine (pH 7.2, 25°C, recombinant ttCK mutant Y93I) [Thermus thermophilus]; 1.6 mM for uridine (pH 7.2, 25°C, recombinant ttCK mutant Y93Q) [Thermus thermophilus]
kcat: 0.4 s-1 for cytidine (pH 7.2, 25°C, recombinant ttCK mutant Y93W) [Thermus thermophilus]; 1.1 s-1 for uridine (pH 7.2, 25°C, recombinant ttCK mutant Y93Q) [Thermus thermophilus]; 1.4 s-1 for cytidine (pH 7.2, 25°C, recombinant ttCK mutant Y93D) [Thermus thermophilus]; 1.5 s-1 for cytidine (pH 7.2, 25°C, recombinant ttCK mutant Y93E) [Thermus thermophilus]; 1.9 s-1 for cytidine (pH 7.2, 25°C, recombinant ttCK mutant Y93C) [Thermus thermophilus]; 2.8 s-1 for cytidine (pH 7.2, 25°C, recombinant ttCK mutant Y93Q) [Thermus thermophilus]; 2.9 s-1 for cytidine (pH 7.2, 25°C, recombinant ttCK mutant Y93G) [Thermus thermophilus]; 2.9 s-1 for cytidine (pH 7.2, 25°C, recombinant ttCK mutant Y93I) [Thermus thermophilus]; 3.1 s-1 for cytidine (pH 7.2, 25°C, recombinant ttCK mutant Y93T) [Thermus thermophilus]; 3.9 s-1 for cytidine (pH 7.2, 25°C, recombinant ttCK mutant Y93V) [Thermus thermophilus]; 4.1 s-1 for cytidine (pH 7.2, 25°C, recombinant ttCK mutant Y93N) [Thermus thermophilus]; 4.1 s-1 for cytidine (pH 7.2, 25°C, recombinant wild-type enzyme ttCK) [Thermus thermophilus]; 4.3 s-1 for cytidine (pH 7.2, 25°C, recombinant wild-type enzyme UCK2) [Homo sapiens]; 4.5 s-1 for cytidine (pH 7.2, 25°C, recombinant ttCK mutant Y93A) [Thermus thermophilus]; 4.6 s-1 for cytidine (pH 7.2, 25°C, recombinant ttCK mutant Y93P) [Thermus thermophilus]; 5.2 s-1 for uridine (pH 7.2, 25°C, recombinant wild-type enzyme UCK2) [Homo sapiens]; 5.9 s-1 for cytidine (pH 7.2, 25°C, recombinant ttCK mutant Y93F) [Thermus thermophilus]; 6.4 s-1 for cytidine (pH 7.2, 25°C, recombinant UCK2 mutant) [Homo sapiens]; 7.1 s-1 for cytidine (pH 7.2, 25°C, recombinant ttCK mutant Y93S) [Thermus thermophilus]; 7.2 s-1 for cytidine (pH 7.2, 25°C, recombinant ttCK mutant Y93M) [Thermus thermophilus]; 8.4 s-1 for cytidine (pH 7.2, 25°C, recombinant ttCK mutant Y93H) [Thermus thermophilus]; 9.2 s-1 for uridine (pH 7.2, 25°C, recombinant ttCK mutant Y93H) [Thermus thermophilus]; 10 s-1 for cytidine (pH 7.2, 25°C, recombinant ttCK mutant Y93L) [Thermus thermophilus]
kcat/KM: 0.689 mM-1 s-1 for uridine (pH 7.2, 25°C, recombinant ttCK mutant Y93Q) [Thermus thermophilus]; 4.04 mM-1 s-1 for cytidine (pH 7.2, 25°C, recombinant ttCK mutant Y93I) [Thermus thermophilus]; 4.68 mM-1 s-1 for cytidine (pH 7.2, 25°C, recombinant ttCK mutant Y93G) [Thermus thermophilus]; 5.05 mM-1 s-1 for cytidine (pH 7.2, 25°C, recombinant ttCK mutant Y93V) [Thermus thermophilus]; 5.28 mM-1 s-1 for cytidine (pH 7.2, 25°C, recombinant ttCK mutant Y93T) [Thermus thermophilus]; 5.63 mM-1 s-1 for cytidine (pH 7.2, 25°C, recombinant ttCK mutant Y93W) [Thermus thermophilus]; 5.93 mM-1 s-1 for cytidine (pH 7.2, 25°C, recombinant ttCK mutant Y93D) [Thermus thermophilus]; 7.58 mM-1 s-1 for cytidine (pH 7.2, 25°C, recombinant ttCK mutant Y93M) [Thermus thermophilus]; 8.07 mM-1 s-1 for cytidine (pH 7.2, 25°C, recombinant ttCK mutant Y93E) [Thermus thermophilus]; 8.29 mM-1 s-1 for cytidine (pH 7.2, 25°C, recombinant ttCK mutant Y93P) [Thermus thermophilus]; 8.72 mM-1 s-1 for cytidine (pH 7.2, 25°C, recombinant ttCK mutant Y93N) [Thermus thermophilus]; 8.84 mM-1 s-1 for cytidine (pH 7.2, 25°C, recombinant ttCK mutant Y93C) [Thermus thermophilus]; 11.75 mM-1 s-1 for cytidine (pH 7.2, 25°C, recombinant ttCK mutant Y93A) [Thermus thermophilus]; 12.17 mM-1 s-1 for cytidine (pH 7.2, 25°C, recombinant ttCK mutant Y93Q) [Thermus thermophilus]; 23.81 mM-1 s-1 for cytidine (pH 7.2, 25°C, recombinant ttCK mutant Y93L) [Thermus thermophilus]; 25.56 mM-1 s-1 for uridine (pH 7.2, 25°C, recombinant ttCK mutant Y93H) [Thermus thermophilus]; 31.56 mM-1 s-1 for cytidine (pH 7.2, 25°C, recombinant ttCK mutant Y93S) [Thermus thermophilus]; 38.18 mM-1 s-1 for cytidine (pH 7.2, 25°C, recombinant ttCK mutant Y93H) [Thermus thermophilus]; 46.38 mM-1 s-1 for cytidine (pH 7.2, 25°C, recombinant UCK2 mutant) [Homo sapiens]; 56.94 mM-1 s-1 for cytidine (pH 7.2, 25°C, recombinant wild-type enzyme ttCK) [Thermus thermophilus]; 59 mM-1 s-1 for cytidine (pH 7.2, 25°C, recombinant ttCK mutant Y93F) [Thermus thermophilus]; 89.66 mM-1 s-1 for uridine (pH 7.2, 25°C, recombinant wild-type enzyme UCK2) [Homo sapiens]; 102.38 mM-1 s-1 for cytidine (pH 7.2, 25°C, recombinant wild-type enzyme UCK2) [Homo sapiens]
Function: malfunction (mutagenesis of Tyr93 in ttCK reveals that the uridine phosphorylation activity is restored only by replacement of Tyr93 with His or Gln) [Thermus thermophilus]; malfunction (mutation H117Y of UCK2 results in a loss of uridine phosphorylation activity of the enzyme) [Homo sapiens]; uridine phosphorylation activity commonly depends on a single residue in the UCK family. Molecular docking analysis. Structure comparison of Thermus thermophilus enzyme ttCK and human enzyme hsUCK2 [Thermus thermophilus]; uridine phosphorylation activity commonly depends on a single residue in the UCK family. Structure comparison of Thermus thermophilus enzyme ttCK and human enzyme hsUCK2 [Homo sapiens]; physiological function (uridine-cytidine kinase (UCK) is one of the enzymes in the nucleoside salvage pathway. UCK generally converts both cytidine and uridine to nucleoside monophosphate using ATP as the phosphate donor) [Homo sapiens]; physiological function (uridine-cytidine kinase (UCK) is one of the enzymes in the nucleoside salvage pathway. UCK generally converts both cytidine and uridine to nucleoside monophosphate using ATP as the phosphate donor, but the UCK of Thermus thermophilus HB8 (ttCK) phosphorylates only cytidine. This cytidine-restricted activity is thought to depend on residue Tyr93) [Thermus thermophilus]